L-ornithine N(5)-monooxygenase (NADPH)
Rhea reaction RHEA:41508

Enzyme classification: EC 1.14.13.195, L-ornithine N(5)-monooxygenase (NADPH); EC 1.14.13.196, L-ornithine N(5)-monooxygenase [NAD(P)H]
Equation: L-ornithine + NADPH + O2 = N(5)-hydroxy-L-ornithine + NADP(+) + H2O
Left side:
- L-ornithine [L-ornithinium(1+)]: CHEBI:46911; formula C5H13N2O2, charge 1; SMILES [NH3+]CCC[C@H]([NH3+])C(=O)[O-]
- NADPH [NADPH(4−)]: CHEBI:57783; formula C21H26N7O17P3, charge -4; SMILES NC(=O)C1=CN([C@@H]2O[C@H](COP(=O)([O-])OP(=O)([O-])OC[C@H]3O[C@@H](n4cnc5c(N)ncnc54)[C@H](OP(=O)([O-])[O-])[C@@H]3O)[C@@H](O)[C@H]2O)C=CC1
- O2 [dioxygen]: CHEBI:15379; formula O2, charge 0; SMILES O=O
Right side:
- N(5)-hydroxy-L-ornithine [N5-hydroxy-L-ornithine zwitterion]: CHEBI:78275; formula C5H12N2O3, charge 0; SMILES [NH3+][C@@H](CCCNO)C(=O)[O-]
- NADP(+) [NADP(3−)]: CHEBI:58349; formula C21H25N7O17P3, charge -3; SMILES NC(=O)c1ccc[n+]([C@@H]2O[C@H](COP(=O)([O-])OP(=O)([O-])OC[C@H]3O[C@@H](n4cnc5c(N)ncnc54)[C@H](OP(=O)([O-])[O-])[C@@H]3O)[C@@H](O)[C@H]2O)c1
- H2O [water]: CHEBI:15377; formula H2O, charge 0; SMILES O
Reaction SMILES (left to right): [NH3+]CCC[C@H]([NH3+])C(=O)[O-].NC(=O)C1=CN([C@@H]2O[C@H](COP(=O)([O-])OP(=O)([O-])OC[C@H]3O[C@@H](N4C=NC5=C4N=CN=C5N)[C@H](OP(=O)([O-])[O-])[C@@H]3O)[C@@H](O)[C@H]2O)C=CC1.O=O>>[NH3+][C@@H](CCCNO)C(=O)[O-].NC(=O)C1=CC=C[N+]([C@@H]2O[C@H](COP(=O)([O-])OP(=O)([O-])OC[C@H]3O[C@@H](N4C=NC5=C4N=CN=C5N)[C@H](OP(=O)([O-])[O-])[C@@H]3O)[C@@H](O)[C@H]2O)=C1.[H]O[H]
Status: approved, chemically balanced.
Gene Ontology function: GO:0031172 ornithine N5-monooxygenase activity
Cross-references: MetaCyc RXN-11128; MetaCyc RXN-13783; KEGG R10789

Enzymes curated in Swiss-Prot (16 proteins, 16 organisms):
- Ajellomyces capsulatus (Darling's disease fungus) (Histoplasma capsulatum): SID1, L-ornithine N(5)-monooxygenase (B2KWI1; experimental; PMID:18404210)
- Aspergillus fumigatus (strain ATCC MYA-4609 / CBS 101355 / FGSC A1100 / Af293) (Neosartorya fumigata): sidA, L-ornithine N(5)-monooxygenase (E9QYP0; experimental; PMID:20614882, PMID:20650894)
- Aspergillus oryzae (strain ATCC 42149 / RIB 40) (Yellow koji mold): dffA, L-ornithine N(5)-monooxygenase (Q2TZB2; experimental; PMID:16233371)
- Mycosarcoma maydis (Corn smut fungus) (Ustilago maydis): SID1, L-ornithine N(5)-monooxygenase (P56584; experimental; PMID:8430103)
- Pseudomonas aeruginosa (strain ATCC 15692 / DSM 22644 / CIP 104116 / JCM 14847 / LMG 12228 / 1C / PRS 101 / PAO1): pvdA, L-ornithine N(5)-monooxygenase (Q51548; experimental; PMID:17015659, PMID:17900176)
- Arthrobotrys oligospora (strain ATCC 24927 / CBS 115.81 / DSM 1491) (Nematode-trapping fungus) (Didymozoophaga oligospora): Ao414, L-ornithine N(5)-oxygenase (G1XSR6; curator inference; PMID:38340066)
- Aspergillus nidulans (strain FGSC A4 / ATCC 38163 / CBS 112.46 / NRRL 194 / M139) (Emericella nidulans): sidA, L-ornithine N(5)-monooxygenase (G5EB76; by similarity)
- Beauveria bassiana (strain ARSEF 2860) (White muscardine disease fungus) (Tritirachium shiotae): SIDA, L-ornithine N(5)-monooxygenase SIDA (J4W6X9; by similarity)
- Burkholderia cepacia (Pseudomonas cepacia): pvdA, L-ornithine N(5)-monooxygenase (O51940; by similarity)
- Ceriporiopsis subvermispora (strain B) (White-rot fungus) (Gelatoporia subvermispora): SMO1, L-ornithine N(5)-monooxygenase (M2PP75; by similarity)
- Cochliobolus heterostrophus (strain C4 / ATCC 48331 / race T) (Southern corn leaf blight fungus) (Bipolaris maydis): SIDA2, L-ornithine N(5)-monooxygenase (N4WYI1; by similarity)
- Coprinopsis cinerea (strain Okayama-7 / 130 / ATCC MYA-4618 / FGSC 9003) (Inky cap fungus) (Hormographiella aspergillata): cpf2, L-ornithine N(5)-monooxygenase (A8NF99; by similarity)
- Gibberella zeae (strain ATCC MYA-4620 / CBS 123657 / FGSC 9075 / NRRL 31084 / PH-1) (Wheat head blight fungus) (Fusarium graminearum): SID1, L-ornithine N(5)-monooxygenase (I1RN13; by similarity)
- Omphalotus olearius (Jack o'lantern): omo1, L-ornithine N(5)-monooxygenase (Q52UT0; by similarity)
- Schizosaccharomyces pombe (strain 972 / ATCC 24843) (Fission yeast): sib2, L-ornithine N(5)-monooxygenase (Q9P7T0; by similarity)
- Trichophyton mentagrophytes (strain ATCC MYA-4681 / CBS 112371) (Arthroderma benhamiae): sidA, L-ornithine N(5)-monooxygenase (D4AU57; by similarity)

Literature: PMID:19368334, PMID:18452021, PMID:21650455, PMID:17900176, PMID:16233371, PMID:8430103, PMID:17015659, PMID:20650894, PMID:8106324
